Caption: TLR Signaling and NF-κB activation. Stimulation of TLRs trigger the association of The Toll/interleukin-1 (IL-1)-receptor (TIR)-domain-containing adaptor molecule MyD88 which mediates the TLR-signaling pathway leading to the activation of the IKK complex, which consists of IKK-α, IKK-β and IKK-ɣ (also known as IKK1, IKK2 and nuclear factor-κB (NF-κB) essential modulator, NEMO, respectively). This pathway is used by TLR1, TLR2, TLR4, TLR5, TLR6, TLR7 and TLR9 and degradation of the phosphorylated IκB by the ubiquitin proteasome system allows the translocation of NF-κB to the nucleus where it activates the expression of cytokine genes (Il6, Tnf, etc.). Another TIR-domain-containing adaptor, TRIF, is essential for the MyD88-independent pathway. The non-typical IKKs IKK-ε and TBK1 mediate phosphorylation of IRF3/7 downstream of TRIF. This phosphorylated IRF3/7 translocates into the nucleus to induce expression of type I IFN and IFN inducible genes (Ifnb, Cxcl10, etc.).
Paper: Chromatin Remodeling and Transcriptional Control in Innate Immunity: Emergence of Akirin2 as a Novel Player. Sarang Tartey, et al. Biomolecules. 2015 Sep;5(3):1618-1633. PMC4598767, F1
Pathway figure: TLR Signaling and NFKB activation
